Organism: Homo sapiens
Source: HGNC, functional category of intercellular communication
Parent category: receptor

Members (2):
1. CCKAR, CCKBR

Category: cholecystokinin